One subsystem of iPC815, a genome-scale metabolic model of Yersinia pestis CO92: 3 reactions and 1 gene.

reaction | equation | compartment | EC | gene rule | PMID
A-galactosidase (melibiose) | H2O + Melibiose <=> D-Galactose + D-Glucose | cytosol | 3.2.1.22 | YPO_RS08900 [YPO1581] | -
Raffinose galactohydrolase | H2O + Raffinose <=> D-Galactose + Sucrose | cytosol | 3.2.1.22 | YPO_RS08900 [YPO1581] | -
STACHGALACT | H2O + Stachyose <=> D-Galactose + Raffinose | cytosol | 3.2.1.26, 3.2.1.22 | YPO_RS08900 [YPO1581] | -

Subsystem: Galactose Metabolism